SynGO synapse annotation of Cplx3
Organism: Mus musculus
Type: Gene Ontology causal activity model
Rationale: Complexin-3 is expressed in different brain regions in rat (Fig.2B, 3) and mice (3D). Subcellular fractionation demonstrates the presence of Complexin-3 in the cytosolic synaptic fraction (LS2, comparable to Complexin-1/2), but is is also enriched in the light membrane pellet (P3), but also detectable in the crude synaptic vesicular fraction (LP2), and in synaptic membranes (LP1 and SPM; Fig. 3 E). In the retina, Complexin-3 co-localizes with the presynaptic SV marker VgluT1 in the inner plexiform layer (rod bipolar cells, IHC, Fig.4). Complexin-3 is farnesylated at the CAAX-box motifs at their COOH terminus (HEK cell assay, Fig.5). In comparison to Complexin-1/2, overexpressed, farnesylated Complexin-3 is localized to synapses in mouse hippocampal cultures (colocalized with the SV marker synaptophysin by ICC). Overexpression of a mutated Complexin-3 variant that cannot be farnesylated, is diffusely distributed throughout the neuron like Complexin-1/2 (Fig. 7). Polyclonal antisera directed against CPXs III and IV were generated with His-tagged fusion proteins as antigens (Eurogentech). There is cross-reactivity of the antibody between Complexin-3 and -4 (Fig.3B), but only Complexin-3 is expressed in the brain.. Experimental description: Rat and mouse: cDNA: Using primers designed on the basis of the human cDNA sequences of CPXs III and IV, the corresponding mouse cDNAs were amplified from mouse brain QUICK-Clone cDNA ... Northern blots: Rat multiple tissue RNA blots (CLONTECH Laboratories, Inc.) were used... rat cortex subcellular fractions... mouse neuron cultures - (Dresbach et al., 2003; PMID: 12812759)...

Annotated activities:
1. activity of Cplx3 [PMID 15911881]
   occurs in: presynaptic active zone membrane (part of retina) [PMID 15911881]
2. activity of Cplx3 [PMID 15911881]
   occurs in: presynaptic active zone membrane (part of cerebral cortex) [PMID 15911881]
3. activity of Cplx3 [PMID 15911881]
   occurs in: presynaptic active zone membrane (part of hippocampal formation) [PMID 15911881]

Gene products: Cplx3